Organism: Escherichia coli K-12 MG1655
Location: Cell inner membrane; Multi-pass membrane protein (Probable)
General function: Involved in nucleotide binding
Specific function: Mediates resistance to the antibacterial peptide microcin J25. Functions as an efflux pump for microcin J25. Requires tolC for export of microcin J25

Gene Ontology
Component: cell part; integral to membrane; intrinsic to membrane; membrane part
Function: active transmembrane transporter activity; adenyl nucleotide binding; adenyl ribonucleotide binding; ATP binding; ATPase activity; ATPase activity, coupled to transmembrane movement of substances; binding; catalytic activity; hydrolase activity; hydrolase activity, acting on acid anhydrides; hydrolase activity, acting on acid anhydrides, in phosphorus-containing anhydrides; nucleoside binding; nucleoside-triphosphatase activity; nucleotide binding; P-P-bond-hydrolysis-driven transmembrane transporter activity; peptide transporter activity; primary active transmembrane transporter activity; purine nucleoside binding; pyrophosphatase activity; substrate-specific transporter activity; transmembrane transporter activity; transporter activity
Process: establishment of localization; peptide transport; transmembrane transport; transport

References
PMID 9278503, PMID 15866933, PMID 16738553, PMID 9097040

Protein: ABC transporter ATP-binding protein yojI (yojI, b2211, UniProt P33941)